ABAT (Homo sapiens): relations recorded in PathBank
Pathway Commons derived these pairs by rule from the database's reactions. Any PMIDs belong to those reactions, and may not test the pair.

ABAT catalyses a step that follows the step catalysed by AADAT [PMID 12126930, 18620547]; AASS [PMID 235294, 1169916, 10775527]; CNDP2; EPRS1; FTCD [PMID 12815595]; GGT1; GOT1 [PMID 3346220, 7113743, 7460273, 7851425, 11238307, 27827456]; IDH1 [PMID 7721088, 7851425, 9866202, 10407778, 11238307, 15173171 and 2 more]; IDH3A [PMID 4336621, 7721088, 7851425, 10407778, 10601238, 14555658 and 6 more]; IDH3B [PMID 4336621, 7721088, 7851425, 10407778, 10601238, 14555658 and 6 more]; IDH3G [PMID 4336621, 7721088, 7851425, 10407778, 10601238, 14555658 and 6 more]; OAT [PMID 1737786, 6819292, 7721088, 7851425, 9514741, 10407778 and 1 more]; PFAS [PMID 8110788]; PSAT1 [PMID 7851425, 11238307, 12633500]; SLC25A11 [PMID 7721088, 10407778, 14598172, 15304357]; TAT [PMID 1973834, 6128088, 7721088, 7999802, 10407778, 15304357].
ABAT catalyses a step that precedes the step catalysed by AADAT [PMID 12126930, 18620547]; AASS [PMID 235294, 1169916, 10775527]; BBOX1 [PMID 9753662]; EGLN1; EGLN2; EGLN3; EPRS1 [PMID 7851425, 11238307]; FPGS [PMID 1409616, 7721088, 7851425, 8662720, 10407778, 10777604 and 2 more]; FTCD; GOT1 [PMID 3346220, 7113743, 7460273, 7851425, 11238307, 27827456]; OAT [PMID 1737786, 6819292, 7721088, 7851425, 9514741, 10407778 and 1 more]; P4HA3; PSAT1 [PMID 7851425, 11238307, 12633500]; SLC25A22 [PMID 7721088, 10407778, 14598172, 15304357]; TAT [PMID 1973834, 6128088, 7721088, 7999802, 10407778, 15304357]; TMLHE [PMID 11431483].